Axitinib Drug Metabolism (SMP0130787, PW132455)

Organism: Homo sapiens
Category: Metabolite Pathway / Metabolic

Summary:
Axitinib is a drug that is not metabolized by the human body as determined by current research and biotransformer analysis. Axitinib passes through the liver and is then excreted from the body mainly through the kidney.

Proteins:
Solute carrier organic anion transporter family member 1B1 (SLCO1B1, Q9Y6L6)

Compounds and other labels in the diagram:
Liver

References:
PMID 29126136, PMID 10358072, PMID 10601278, PMID 10644574